Regulon: alaS regulon
Species: Escherichia coli str. K-12 substr. MG1655
Database: Abasy Atlas
Regulator gene: b2697, alanine--tRNA ligase/DNA-binding transcriptional repressor

Repressed targets (1):
- alaS (b2697), alanyl-tRNA synthetase: strong evidence
